Possible Homo sapiens genes, matched automatically to the figure's text: SOX2, CTNNB1, BMI1, APC, GSK3B

Caption: Model for the multiple mechanisms by which Sox2 regulates the osteoblast lineage. Sox2 maintains stemness and self-renewal by transcriptional mechanisms, fostering expression of genes such as Bmi-1 that are necessary for the self-renewal of osteoprogenitor cells. Sox2 also regulates transcription of genes in the Wnt pathway (e.g., APC, GSK3β, and Fzd receptor genes) whose upregulation or downregulation would inhibit Wnt signaling. Additionally, Sox2 downregulates canonical Wnt signaling by interacting through its C-terminal activation domain (R1) with β-catenin, thus inhibiting the prodifferentiation Wnt pathway.
Paper: Distinct Functions of Sox2 Control Self-Renewal and Differentiation in the Osteoblast Lineage   . Eunjeong Seo, et al. Mol Cell Biol. 2011 Nov;31(22):4593-4608. PMC3209254, F9
Pathway figure: The multiple mechanisms by which Sox2 regulates the osteoblast lineage
